Tetrahydrobiopterin metabolism in Homo sapiens
Subsystem of Recon3D, a genome-scale metabolic model of Homo sapiens. It holds 18 reactions and 13 genes.

- Tetrahydrobiopterin-4a-carbinolamine <-> O2'-4a-cyclic-tetrahydrobiopterin + H2O in the cytosol. 4A-Hydroxytetrahydrobiopterin Dehydratase, no gene assigned.
- O2'-4a-cyclic-tetrahydrobiopterin <-> 7,8-Dihydrobiopterin in the cytosol. RE2660, no gene assigned.
- Tetrahydrobiopterin-4a-carbinolamine <-> 7,8-Dihydrobiopterin + H2O in the cytosol. 4A-Hydroxytetrahydrobiopterin Dehydratase, no gene assigned.
- Tetrahydrobiopterin-4a-carbinolamine <-> O2'-4a-cyclic-tetrahydrobiopterin + H2O in the nucleus. 4A-Hydroxytetrahydrobiopterin Dehydratase, encoded by PCBD1 or PCBD2.
- O2'-4a-cyclic-tetrahydrobiopterin <-> 7,8-Dihydrobiopterin in the nucleus. 4A-Hydroxytetrahydrobiopterin Dehydratase, encoded by PCBD1 or PCBD2.
- Tetrahydrobiopterin-4a-carbinolamine <-> 7,8-Dihydrobiopterin + H2O in the nucleus. 4A-Hydroxytetrahydrobiopterin Dehydratase, encoded by PCBD1 or PCBD2.
- GTP + H2O -> 2-Amino-4-hydroxy-6-(erythro-1,2,3-trihydroxypropyl)dihydropteridine triphosphate + Formate + H+ in the cytosol. GTP cyclohydrolase I (EC 3.5.4.16), encoded by GCH1.
- 2-Amino-4-hydroxy-6-(erythro-1,2,3-trihydroxypropyl)dihydropteridine triphosphate -> 6-Pyruvoyl-5,6,7,8-tetrahydropterin + Inorganic triphosphate in the cytosol. 6-pyruvoyltetrahydropterin synthase (EC 4.2.3.12), encoded by PTS.
- 6-Pyruvoyl-5,6,7,8-tetrahydropterin + 2 H+ + 2 Nicotinamide adenine dinucleotide phosphate - reduced -> 2 Nicotinamide adenine dinucleotide phosphate + Tetrahydrobiopterin in the cytosol. Sepiapterin reductase (EC 1.1.1.153), encoded by SPR.
- O2 + L-Phenylalanine + Tetrahydrobiopterin -> 6,7-Dihydrobiopterin + H2O + L-Tyrosine in the cytosol. L-Phenylalanine,tetrahydrobiopterin:oxygen oxidoreductase (4-hydroxylating) Phenylalanine, tyrosine and tryptophan biosynthesis EC:1.14.16.1 (EC 1.14.16.4), encoded by PAH.
- 6,7-Dihydrobiopterin + H+ + Nicotinamide adenine dinucleotide - reduced -> Nicotinamide adenine dinucleotide + Tetrahydrobiopterin in the cytosol. 6,7-dihydropteridine reductase (EC 1.5.1.34), encoded by QDPR.
- O2 + Tetrahydrobiopterin + L-Tryptophan -> 5-Hydroxy-L-tryptophan + 6,7-Dihydrobiopterin + H2O in the cytosol. L-Tryptophan, Tetrahydrobiopterin:Oxygen Oxidoreductase (5-Hydroxylating), encoded by TPH1 or TPH2.
- 6,7-Dihydrobiopterin + H+ + Nicotinamide adenine dinucleotide phosphate - reduced -> Nicotinamide adenine dinucleotide phosphate + Tetrahydrobiopterin in the cytosol. NADPH:6,7-dihydropteridine oxidoreductase Folate biosynthesis EC:1.5.1.34, encoded by QDPR.
- 5-Methyltetrahydrofolate + 6,7-Dihydrobiopterin -> H+ + 5,10-Methylenetetrahydrofolate + Tetrahydrobiopterin in the cytosol. 6,7-dihydropteridine reduction, no gene assigned.
- 6-Pyruvoyl-5,6,7,8-tetrahydropterin + H+ + Nicotinamide adenine dinucleotide phosphate - reduced -> 6-Lactoyl-5,6,7,8-tetrahydropterin + Nicotinamide adenine dinucleotide phosphate in the cytosol. 6-Lactoyl-5,6,7,8-tetrahydropterin:NADP+ 2-oxidoreductase Folate biosynthesis EC:1.1.1.220 (EC 1.1.1.153), encoded by SPR.
- 6-Lactoyl-5,6,7,8-tetrahydropterin + H+ + Nicotinamide adenine dinucleotide phosphate - reduced -> Nicotinamide adenine dinucleotide phosphate + Tetrahydrobiopterin in the cytosol. Tetrahydrobiopterin:NADP+ oxidoreductase Folate biosynthesis EC:1.1.1.153, encoded by SPR.
- 2-Amino-4-hydroxy-6-(erythro-1,2,3-trihydroxypropyl)dihydropteridine triphosphate + 3 H2O -> Dihydroneopterin + 2 H+ + 3 Phosphate in the cytosol. 2-Amino-4-Hydroxy-6- (Erythro-1, 2, 3-Trihydroxypropyl) Dihydropteridine Triphosphate Phosphohydrolase (Alkaline Optimum), encoded by ALPL or ALPP or ALPG or ALPI.
- Tetrahydrobiopterin-4a-carbinolamine -> 6,7-Dihydrobiopterin + H2O in the cytosol. Tetrahydrobiopterin-4a-carbinolamine dehydratase, encoded by PCBD1 or PCBD1.

Genes: SPR, PAH, TPH1, TPH2, PCBD1, PCBD2, QDPR, GCH1, PTS, ALPL, ALPP, ALPG, ALPI